MNXR184161: reaction in the MetaNetX namespace

Reaction: 2 an oxidized c-type cytochrome + L-ascorbate = 2 Cytochromes-C-Reduced
Not balanced or not checked.

The same reaction in each source database:
- ModelSEED rxn41636: L-Ascorbate + 2 Cytochromes-C-Oxidized = H+ + 2 Cytochromes-C-Reduced
